Regulation of Smad4 by the FGF/MAPK and Wnt signaling pathways
Smad4/DPC4: A barrier against tumor progression driven by RTK/Ras/Erk and Wnt/GSK3 signaling. Hadrien Demagny, et al. Mol Cell Oncol. 2016 Mar;3(2):e989133. PMC4905428, F1

Regulation of Smad4 by the FGF/MAPK and Wnt signaling pathways. (A) Fibroblast growth factor (FGF) stimulates Smad4 phosphorylation by Erk at Thr 277. This has a dual function. First, it allows Smad4 to reach peak transcriptional activity (the identity of the co-activator is still unknown). Second, Erk/mitogen-activated protein kinase (MAPK) phosphorylation primes Smad4 for glycogen synthase kinase-3 (GSK3) phosphorylations that cause transcriptional inhibition and also generate a phosphodegron that serves as a docking site for the ubiquitin E3 ligase beta-transducin repeat containing protein (β-TrCP). Thus, both the activity and the stability of Smad4 are regulated by the FGF/EGF and Wnt signaling pathways. (B) Model highlighting Smad4 regulation in tumor suppression. Many tumors harbor activating Ras/Raf mutations that activate the Erk pathway, thus stimulating proliferation (red arrows). When the Wnt pathway is also activated (for example by loss of adenomatous polyposis coli [APC]), the activity and stability of Smad4 will be enhanced through the newly described regulatory mechanism (green arrows). This gain in Smad4 activity increases the antiproliferative effects of TGF-β (by increasing transcription of cyclin-dependent kinase (CDK) inhibitors such as p14Ink4b and p21WAF), counteracting the proliferation driven by the Ras and Wnt pathways (red arrows). When Smad4 function is mutated during cancer progression, the barrier effect of Smad4 is lost with catastrophic consequences.

Candidate Homo sapiens genes, from OCR of the figure and alias matching: EGF, SMAD4, APC, SMAD2
